Relations of Homo sapiens GOLGA6L5P in Comparative Toxicogenomics Database, through Pathway Commons
This database curates links between chemicals and genes. Its gene-to-gene pairs are inferred by rule, often only because both genes are linked to the same chemical, so the cited papers may not show a direct effect.

GOLGA6L5P has its expression controlled by INS [PMID 28628672].
GOLGA6L5P is affected by 3-isobutyl-1-methyl-7H-xanthine [PMID 28628672]; 4,4'-sulfonyldiphenol [PMID 28628672]; bisphenol A [PMID 28628672]; bisphenol F [PMID 28628672]; cadmium atom [PMID 24376830]; dexamethasone [PMID 28628672]; fipronil [PMID 28991164]; indometacin [PMID 28628672].